ER V-ATPase assembly complex
Organism: Saccharomyces cerevisiae S288C
Source: CYC2008 curated catalogue

Subunits:
- VMA22
- VPH2

Method: Co-purification
References: PMID 9660861